Text mining of the figure suggests these Homo sapiens genes: CRY2, ELF3

Caption: Signaling Pathways Involved in the Regulation of Flowering by Photoperiod in Arabidopsis.A diagram showing the putative relationships among genes involved in the photoperiod pathway. On the basis of the phenotypes of known mutants, genes shown in red generally repress flowering, whereas those in green promote it. Small upright arrows indicate the role of the genes as determined by overexpression in transgenic plants. Arrows between genes represent a promotive effect, whereas perpendicular lines represent a repressive effect, and simple lines represent protein–protein interactions. Arrows from the clock indicate that the expression of the gene is circadian clock controlled. Arrows to the clock indicate that the gene lengthens period length, while perpendicular lines indicate that it shortens period length. Numbers between brackets refer to the following publications, which support the indications provided in the diagram. (1) () (2) () (3) () (4) () (5) () (6) () (7) () (8) () (9) () (10) () (11) () (12) () (13) () (14) () (15) () (16) () (17) () (18) () (19) () (20) () (21) () (22) () (23) () (24) (; ) (25) () (26) () (27) () (28) () (29) () (30) () (31) () (32) () (33) () (34) ().
Paper: Control of Flowering Time. Aidyn Mouradov, et al. Plant Cell. 2002;14(Suppl):s111-s130. PMC151251, F1
Pathway figure: Signaling Pathways Involved in the Regulation of Flowering by Photoperiod in Arabidopsis.A diagram showing the putative relationships among genes involved in the photoperiod pathway
